# RMI1
Organism: Homo sapiens

Complexes listed under this subunit:
RMI2 x4, RMI1 x4 [KEGG-MEDICUS, PDB, hu.MAP2; PDB:3mxn, PDB:9di4, PDB:9dhk, PDB:3nbh]